EC 2.3.2.B18: ergosteryl-3beta-O-glycine synthase (BRENDA)

Protein:
- ergS (Q2U0A3); Aspergillus oryzae, Aspergillus oryzae ATCC 42149 [Yakobov 2022]
- ergS (Q4WB70) (cf. EC 6.1.1.14); Aspergillus fumigatus, Aspergillus fumigatus ATCC MYA-4609 [Yakobov 2022]
- ERGS (Q6C7J3) (cf. EC 6.1.1.14); Yarrowia lipolytica, Yarrowia lipolytica CLIB 122 [Yakobov 2022]

Natural substrates and products:
- no substrate: glycyl-adenylate; Aspergillus fumigatus, Aspergillus oryzae, Yarrowia lipolytica, Yarrowia lipolytica CLIB 122, Aspergillus fumigatus ATCC MYA-4609, Aspergillus oryzae ATCC 42149 [Yakobov 2022]
- ATP + glycine + ergosterol -> AMP + diphosphate + ergosteryl-3beta-O-glycine; Aspergillus fumigatus, Aspergillus oryzae, Yarrowia lipolytica, Yarrowia lipolytica CLIB 122, Aspergillus fumigatus ATCC MYA-4609, Aspergillus oryzae ATCC 42149 [Yakobov 2022]
- ATP + glycine + tRNAGly -> AMP + diphosphate + L-glycyl-tRNAGly; Aspergillus fumigatus, Aspergillus oryzae, Yarrowia lipolytica, Yarrowia lipolytica CLIB 122, Aspergillus fumigatus ATCC MYA-4609, Aspergillus oryzae ATCC 42149 [Yakobov 2022]
- ergosterol + L-glycyl-tRNAGly -> ergosteryl-3beta-O-glycine + tRNAGly; Aspergillus fumigatus, Aspergillus oryzae, Yarrowia lipolytica, Yarrowia lipolytica CLIB 122, Aspergillus fumigatus ATCC MYA-4609, Aspergillus oryzae ATCC 42149 [Yakobov 2022]

Function:
- evolution (ErgS consists of a freestanding DUF2156 domain encoded by a gene distinct from and paralogous to that of ergosteryl-3beta-O-L-aspartate synthase ErdS. The enzyme only uses Gly-tRNAGly produced by an independent glycyl-tRNA synthetase (GlyRS) to transfer glycine onto the 3beta-OH of ergosterol, producing ergosteryl-3beta-O-glycine. The ergosteryl-3beta-O-glycine synthesis pathway exists only in Ascomycota); Aspergillus fumigatus, Aspergillus oryzae, Yarrowia lipolytica [Yakobov 2022]

Variants:
- K321E/R322E (mutation in the alpha helix, inactive); Aspergillus fumigatus [Yakobov 2022]
- K335E (mutation in the alpha helix, inactive); Aspergillus fumigatus [Yakobov 2022]
- R217E/R221E (mutations in alpha helix, inactive); Yarrowia lipolytica [Yakobov 2022]
- R217E/R221E/R224E/K228E (mutations in alpha helix, inactive); Yarrowia lipolytica [Yakobov 2022]
- R224E/K228E (mutations in alpha helix, inactive); Yarrowia lipolytica [Yakobov 2022]
- R328E (mutation in the alpha helix, inactive); Aspergillus fumigatus [Yakobov 2022]

Cloning:
- expression in Escherichia coli as Maltose-binding protein fusion; Aspergillus oryzae [Yakobov 2022]
- expression in Escherichia coli as Maltose-binding protein fusionand with HA-tag; Yarrowia lipolytica [Yakobov 2022]
- expression in Escherichia coli as Maltose-binding protein fusions; Aspergillus fumigatus [Yakobov 2022]

Names used:
- AFUA_8g01260; Aspergillus fumigatus [Yakobov 2022]
- AO090011000521; Aspergillus oryzae [Yakobov 2022]
- DUF2156 domain-containing protein; Aspergillus fumigatus, Aspergillus oryzae, Yarrowia lipolytica [Yakobov 2022]
- ergosteryl-3beta-O-glycine synthase; Aspergillus fumigatus, Aspergillus oryzae, Yarrowia lipolytica [Yakobov 2022]
- ErgS; Aspergillus fumigatus, Aspergillus oryzae, Yarrowia lipolytica [Yakobov 2022]
- YALI0E00330g; Yarrowia lipolytica [Yakobov 2022]

References:
[Yakobov 2022] Yakobov, N.; Mahmoudi, N.; Grob, G.; Yokokawa, D.; Saga, Y.; Kushiro, T.; Worrell, D.; Roy, H.; Schaller, H.; Senger, B.; Huck, L.; Riera Gascon, G.; Becker, H.D.; Fischer, F. RNA-dependent synthesis of ergosteryl-3beta-O-glycine in Ascomycota expands the diversity of steryl-amino acids (2022), J. Biol. Chem., 2022, 101657 .